Organism: Homo sapiens

Regulation collected from pathway and interaction resources:
- Signalling regulators without a cited paper, each activates [this gene product]: PKD1 [Wang]
- AR (Androgen receptor) regulates transcription of [this gene product] [HTRIdb; PMID 20610535]
- CTNNB1 (Catenin beta-1) induces transcription of [this gene product] [TFactS; PMID 15579438]
- hsa-miR-181a-5p targets the mRNA of [this gene product] [miRTarBase; PMID 33574092]

Intercellular roles and location: ecm, extracellular, intracellular, ligand, ligand regulator, receptor, secreted
NetPath pathways: Wnt

Target: SFRP4
Identifier: Q6FHJ7
Protein name: Secreted frizzled-related protein 4